(3R)-all-trans-3-Hydroxyretinal
KEGG compound C18196

Properties:
* Formula: C20H28O2
* Exact mass: 300.2089
* Mol weight: 300.43

Reactions:
* Zeaxanthin + Oxygen <=> (3R)-11-cis-3-Hydroxyretinal + (3R)-all-trans-3-Hydroxyretinal (R10192, EC 1.13.11.65)

Pathways:
* Phototransduction - fly (map04745)

Classification:
* Lipids > PR  Prenol lipids > PR01 Isoprenoids > PR0109 Retinoids

Cross-references:
* PubChem: 96024411
* ChEBI: 81575
* LIPIDMAPS: LMPR01090049
* NIKKAJI: J593.403F
